Biosynthesis of secondary metabolites (KEGG pathway; reactions matched in BKMS-react) (part 8 of 17)

- no enzyme assigned; 15-cis-phytoene desaturase (EC 1.3.5.5) [Arabidopsis thaliana PDS]; phytoene desaturase (neurosporene-forming) (EC 1.3.99.28); phytoene desaturase (zeta-carotene-forming) (EC 1.3.99.29); phytoene desaturase (3,4-didehydrolycopene-forming) (EC 1.3.99.30); phytoene desaturase (lycopene-forming) (EC 1.3.99.31): all-trans-phytofluene + acceptor = all-trans-zeta-carotene + reduced acceptor
   note: phytoene dehydrogenase, phytoene desaturase(CrtI,Al-1,CrtP/pds); This reaction is catalyzed by several enzymes involved in carotenoid biosynthesis by different organisms. Different enzymes catalyze different number of successive desaturation steps, ending with different end products.  Enzymes known to catalyze this reaction include |FRAME: RXN-12410 "EC 1.3.99.29, phytoene desaturase (ζ-carotene-forming)"|, |FRAME: RXN-12247 "EC 1.3.99.28, phytoene desaturase (neurosporene-forming)"|, |FRAME: RXN-12414 "EC 1.3.99.31, phytoene desaturase (lycopene-forming)"|, and |FRAME: RXN-12413 "EC 1.3.99.30, phytoene desaturase (3,4-didehydrolycopene-forming)"|.; natural substrates, generic
   ids: KEGG R04787; MetaCyc RXN-8024; BRENDA BR49675
- demethylspheroidene O-methyltransferase (EC 2.1.1.210): S-adenosyl-L-methionine + demethylspheroidene = S-adenosyl-L-homocysteine + spheroidene
   note: natural substrates
   ids: KEGG R07535; MetaCyc RXN-10669; BRENDA BR49682
- prolycopene isomerase (EC 5.2.1.13) [Arabidopsis thaliana CRTISO]: 7,9,7',9'-tetracis-lycopene = all-trans-lycopene
   note: carotenoid isomerase(crtH,crtISO); natural substrates
   ids: KEGG R07512; MetaCyc RXN-8042; BRENDA BR49729,BS428889
- zeaxanthin glucosyltransferase (EC 2.4.1.276): 2 UDP-glucose + zeaxanthin = 2 UDP + zeaxanthin bis(beta-D-glucoside)
   note: multistep reaction   Zeaxanthin glucosyl transferase(crtX); natural substrates
   ids: KEGG R07574; MetaCyc RXN-12230; BRENDA BR49806
- presqualene diphosphate synthase (EC 2.5.1.103); squalene synthase (EC 2.5.1.21) [Homo sapiens FDFT1; Mus musculus Fdft1; Saccharomyces cerevisiae S288C ERG9; Arabidopsis thaliana SQS1]; 4,4'-diapophytoene synthase (EC 2.5.1.96): 2 (2E,6E)-farnesyl diphosphate = diphosphate + presqualene diphosphate
   note: first step of two-step reaction (R06223, R00702+R02872)   first step of two-step reaction (R07652, R00702+R09793); This reaction is catalyzed by the presqualene diphosphate synthase (SSL-1) enzyme of the green alga |FRAME: TAX-869301|. However, it is also a partial reaction catalyzed by two different enzymes - |FRAME:RXN-13162 "EC 2.5.1.21, squalene synthase"| and |FRAME: RXN-12321 "EC 2.5.1.96, 4,4'-diapophytoene synthase"|. The product, |FRAME: CPD-465|, is only fromed by the presqualene diphosphate synthase of |FRAME: TAX-38881|. In the other two cases, it is never released from the enzyme and is directly converted to the final product, squalene and 4,4'-diapophytoene, respectively.; natural substrates
   ids: KEGG R00702; MetaCyc RXN-12263; SABIO-RK 1080; BRENDA BR49808
- carotenoid 1,2-hydratase (EC 4.2.1.131): 1-hydroxy-1,2-dihydrolycopene = lycopene + H2O
   note: In |FRAME: TAX-28068| |CITS: [12745254]| and |FRAME: TAX-1058| |CITS: [21590288]| both |FRAME: CPD-11447| and |FRAME: CPD-13714| are formed, whereas |FRAME: TAX-1061| |CITS: [12745254]| only gives |FRAME: CPD-11447|. Also acts on |FRAME: NEUROSPORENE| giving |FRAME: CPD-11463| with both organism but only |FRAME: CPD-12626| with |FRAME: TAX-28068|.; natural substrates
   ids: KEGG R07519; MetaCyc RXN-10643; SABIO-RK 15627; BRENDA BR49811
- 7-hydroxymethyl chlorophyll a reductase (EC 1.17.7.2) [Arabidopsis thaliana HCAR]: chlorophyll a + H2O + 2 oxidized ferredoxin = 71-hydroxychlorophyll a + 2 reduced ferredoxin + 2 H+
   note: natural substrates, generic, protein
   ids: KEGG R09071; MetaCyc RXN-7679; BRENDA BR49827
- erythromycin 12-hydroxylase (EC 1.14.13.154): erythromycin D + NADPH + H+ + O2 = erythromycin C + NADP+ + H2O
   note: natural substrates
   ids: KEGG R05522; MetaCyc RXN-12925; BRENDA BR49864
- 4-hydroxy-3-methylbut-2-en-1-yl diphosphate reductase (EC 1.17.7.4) [Escherichia coli K-12 ispH; Arabidopsis thaliana ISPH; Bacillus subtilis subsp. subtilis str. 168 ispH]: dimethylallyl diphosphate + 2 oxidized ferredoxin [iron-sulfur] cluster + H2O = (E)-4-hydroxy-3-methylbut-2-en-1-yl diphosphate + 2 reduced ferredoxin [iron-sulfur] cluster + 2 H+
   note: natural substrates, generic, protein
   ids: KEGG R08210; MetaCyc RXN0-884; BRENDA BR49868
- dTDP-3-amino-3,4,6-trideoxy-alpha-D-glucopyranose N,N-dimethyltransferase (EC 2.1.1.234); dTDP-3-amino-3,6-dideoxy-alpha-D-glucopyranose N,N-dimethyltransferase (EC 2.1.1.235): 2 S-adenosyl-L-methionine + dTDP-3-amino-3,4,6-trideoxy-alpha-D-glucopyranose = 2 S-adenosyl-L-homocysteine + dTDP-3-dimethylamino-3,4,6-trideoxy-alpha-D-glucopyranose
   note: natural substrates
   ids: KEGG R06427; MetaCyc RXN-12767; BRENDA BR49870
- dTDP-3-amino-3,6-dideoxy-alpha-D-glucopyranose N,N-dimethyltransferase (EC 2.1.1.235): 2 S-adenosyl-L-methionine + dTDP-3-amino-3,6-dideoxy-alpha-D-glucopyranose = 2 S-adenosyl-L-homocysteine + dTDP-3-dimethylamino-3,6-dideoxy-alpha-D-glucopyranose
   note: N,N-dimethyltransferase,TylM1; natural substrates
   ids: KEGG R06439; MetaCyc RXN-12772; BRENDA BR49871
- L-olivosyl-oleandolide 3-O-methyltransferase (EC 2.1.1.239): S-adenosyl-L-methionine + L-olivosyl-oleandolide = S-adenosyl-L-homocysteine + L-oleandrosyl-oleandolide
   note: natural substrates
   ids: KEGG R06456; MetaCyc RXN-12802; BRENDA BR49875
- erythromycin 3''-O-methyltransferase (EC 2.1.1.254): S-adenosyl-L-methionine + erythromycin C = S-adenosyl-L-homocysteine + erythromycin A
   note: EryG: O-methyltransferase; natural substrates
   ids: KEGG R05520; MetaCyc RXN-12923; BRENDA BR49887
- 10-deoxymethynolide desosaminyltransferase (EC 2.4.1.277): dTDP-3-dimethylamino-3,4,6-trideoxy-alpha-D-glucopyranose + 10-deoxymethynolide = dTDP + 10-deoxymethymycin
   note: glycosyl transferase,DesVII; natural substrates
   ids: KEGG R06460; MetaCyc RXN-12807; BRENDA BR49892
- 3-alpha-mycarosylerythronolide B desosaminyl transferase (EC 2.4.1.278): dTDP-D-desosamine + 3-alpha-L-mycarosylerythronolide B = dTDP + erythromycin D
   note: desosaminyltransferase, EryCIII+EryCII, MegCIII+MegCII; natural substrates
   ids: KEGG R05531; MetaCyc RXN-12808; BRENDA BR49893
- dTDP-3-amino-3,6-dideoxy-alpha-D-glucopyranose transaminase (EC 2.6.1.89): dTDP-3-amino-3,6-dideoxy-alpha-D-glucopyranose + 2-oxoglutarate = dTDP-3-dehydro-6-deoxy-alpha-D-glucopyranose + L-glutamate
   note: natural substrates
   ids: KEGG R06423; MetaCyc RXN-12810; BRENDA BR49899
- dTDP-3-amino-3,4,6-trideoxy-alpha-D-glucose transaminase (EC 2.6.1.106): dTDP-3-amino-3,4,6-trideoxy-alpha-D-glucose + 2-oxoglutarate = dTDP-3-dehydro-4,6-deoxy-alpha-D-glucose + L-glutamate
   note: natural substrates
   ids: KEGG R06426; MetaCyc RXN-12768; BRENDA BR49904
- abieta-7,13-diene synthase (EC 4.2.3.18): (+)-copalyl diphosphate = abieta-7,13-diene + diphosphate
   note: natural substrates
   ids: KEGG R06301; MetaCyc 4.2.3.18-RXN; BRENDA BR49933
- no enzyme assigned;  (EC 4.2.3); (+)-car-3-ene synthase (EC 4.2.3.107): geranyl diphosphate = (+)-car-3-ene + diphosphate
   note: natural substrates
   ids: KEGG R08395; MetaCyc RXN-8565,RXN-8575; SABIO-RK 14099; BRENDA BR49952
- dTDP-4-amino-4,6-dideoxy-D-glucose ammonia-lyase (EC 4.3.1.30): dTDP-4-amino-4,6-dideoxy-alpha-D-glucopyranose + S-adenosyl-L-methionine + reduced acceptor = dTDP-3-dehydro-4,6-dideoxy-alpha-D-glucopyranose + NH3 + L-methionine + 5'-deoxyadenosine + acceptor
   note: radical SAM; The enzyme is involved in biosynthesis of TDP-D-desosamine. It contains an [4Fe-4S] cluster |CITS: [19746907]|. This enzyme is a member of the 'AdoMet radical' (radical SAM) family. The reaction starts by using an electron from the reduced form of the enzyme's [4Fe-4S] cluster to split S-adenosyl-L-methionine into methionine and the radical 5-deoxyadenosin-5'-yl.; natural substrates, generic
   ids: KEGG R08583; MetaCyc RXN-12769; BRENDA BR49954
- TDP-4-oxo-6-deoxy-alpha-D-glucose-3,4-oxoisomerase (dTDP-3-dehydro-6-deoxy-alpha-D-glucopyranose-forming) (EC 5.3.2.4): dTDP-4-dehydro-6-deoxy-alpha-D-glucopyranose = dTDP-3-dehydro-6-deoxy-alpha-D-glucopyranose
   note: natural substrates
   ids: KEGG R06424; MetaCyc RXN-12840; BRENDA BR49957
- 2,4-dihydroxy-1,4-benzoxazin-3-one-glucoside dioxygenase (EC 1.14.11.59): DIBOA-glucoside + 2-Oxoglutarate + Oxygen <=> TRIBOA-glucoside + Succinate + CO2
   note: 2-oxoglutarate-dependent dioxygenase BX6; natural substrates
   ids: KEGG R08972; MetaCyc RXN-6685; BRENDA BR49985
- 2,4,7-trihydroxy-1,4-benzoxazin-3-one-glucoside 7-O-methyltransferase (EC 2.1.1.241): S-adenosyl-L-methionine + (2R)-4,7-dihydroxy-3-oxo-3,4-dihydro-2H-1,4-benzoxazin-2-yl beta-D-glucopyranoside = S-adenosyl-L-homocysteine + (2R)-4-hydroxy-7-methoxy-3-oxo-3,4-dihydro-2H-1,4-benzoxazin-2-yl beta-D-glucopyranoside
   note: O-methyltransferase BX7; natural substrates
   ids: KEGG R08973; MetaCyc RXN-6687; SABIO-RK 14102; BRENDA BR49986
- 8-hydroxygeraniol dehydrogenase (EC 1.1.1.324): (6E)-8-hydroxygeraniol + 2 NADP+ = (6E)-8-oxogeranial + 2 NADPH + 2 H+
   note: two-step reaction (see R09926+R09927 or R09928+R09929); natural substrates
   ids: KEGG R08499; MetaCyc RXN-12961; BRENDA BR50014
- erythromycin 3''-O-methyltransferase (EC 2.1.1.254): S-adenosyl-L-methionine + erythromycin D = S-adenosyl-L-homocysteine + erythromycin B
   note: EryG: O-methyl transferase; natural substrates
   ids: KEGG R05532; MetaCyc RXN-12924; BRENDA BR50050
- geranyl diphosphate diphosphatase (EC 3.1.7.11); monoterpenyl-diphosphatase (EC 3.1.7.3); alpha-humulene synthase (EC 4.2.3.104) [Arabidopsis thaliana TPS21]: geranyl diphosphate + H2O = geraniol + diphosphate
   note: natural substrates
   ids: KEGG R08396; MetaCyc RXN-17103,RXN-8618; SABIO-RK 12967; BRENDA BR50059
- 1,8-cineole synthase (EC 4.2.3.108) [Arabidopsis thaliana TPS27, TPS23]; (-)-alpha-terpineol synthase (EC 4.2.3.111); (+)-alpha-terpineol synthase (EC 4.2.3.112): geranyl diphosphate + H2O = (-)-alpha-terpineol + diphosphate
   note: subsequently R06422; natural substrates
   ids: KEGG R06421; MetaCyc RXN-5101; BRENDA BR50074,BS444324
- (-)-alpha-pinene synthase (EC 4.2.3.119); (+)-alpha-pinene synthase (EC 4.2.3.121): geranyl diphosphate = (-)-alpha-pinene + diphosphate
   note: natural substrates
   ids: KEGG R05765; MetaCyc RXN-5106; BRENDA BR50082
- (-)-beta-pinene synthase (EC 4.2.3.120); (+)-beta-pinene synthase (EC 4.2.3.122): geranyl diphosphate = (-)-beta-pinene + diphosphate
   note: natural substrates
   ids: KEGG R05766; MetaCyc RXN-5107; BRENDA BR50083
- alanine dehydrogenase (EC 1.4.1.1) [Bacillus subtilis subsp. subtilis str. 168 ald]; glutamate dehydrogenase (EC 1.4.1.2) [Saccharomyces cerevisiae S288C GDH2; Bacillus subtilis subsp. subtilis str. 168 rocG, gudB]; phenylalanine dehydrogenase (EC 1.4.1.20); valine dehydrogenase (NAD+) (EC 1.4.1.23); L-amino-acid dehydrogenase (EC 1.4.1.5); valine dehydrogenase (NADP+) (EC 1.4.1.8); leucine dehydrogenase (EC 1.4.1.9) [Bacillus subtilis subsp. subtilis str. 168 yqiT]: L-valine + H2O + NAD+ = 3-methyl-2-oxobutanoate + NH3 + NADH + H+
   note: natural substrates
   ids: KEGG R01434; MetaCyc RXN-13184; SABIO-RK 1619; BRENDA BR50099,BS408366
- spheroidene monooxygenase (EC 1.14.15.9): spirilloxanthin + reduced ferredoxin + O2 = 2-oxospirilloxanthin + oxidized ferredoxin + H2O
   note: natural substrates, generic, protein
   ids: KEGG R07525; MetaCyc RXN-11652; BRENDA BR50110,BS415327
- spheroidene monooxygenase (EC 1.14.15.9): 2-oxospirilloxanthin + 4 reduced ferredoxin [iron-sulfur] cluster + 2 O2 = 2,2'-dioxospirilloxanthin + 4 oxidized ferredoxin [iron-sulfur] cluster + 3 H2O
   note: natural substrates, generic, protein
   ids: KEGG R07526; MetaCyc RXN-11653; BRENDA BR50111
- 2-amino-3,7-dideoxy-D-threo-hept-6-ulosonate synthase (EC 2.2.1.10): L-aspartate 4-semialdehyde + 1-deoxy-D-threo-hexo-2,5-diulose 6-phosphate = 2-amino-3,7-dideoxy-D-threo-hept-6-ulosonate + 2,3-dioxopropyl phosphate
   note: possibly two-step reaction (aldehyde-lyase x2); natural substrates
   ids: KEGG R08568; MetaCyc RXN-10031; BRENDA BR50116
- glycerol-3-phosphate 1-O-acyltransferase (EC 2.3.1.15) [Homo sapiens GPAM, GPAT2, GPAT3, GPAT4; Mus musculus Gpam, Gpat2, Gpat3, Gpat4; Saccharomyces cerevisiae S288C SCT1, GPT2; Escherichia coli K-12 plsB, plsY; Arabidopsis thaliana GPAT1, GPAT2, GPAT3, GPAT5, GPAT7, GPAT8, GPAT9, ATS1]; glycerol-3-phosphate 2-O-acyltransferase (EC 2.3.1.198) [Arabidopsis thaliana GPAT4, GPAT6]: an acyl-CoA + sn-glycerol 3-phosphate = CoA + a 2-acyl-sn-glycerol 3-phosphate
   note: natural substrates, generic
   ids: KEGG R06872; MetaCyc RXN-13112; BRENDA BR50119
- 2-deoxy-scyllo-inosose synthase (EC 4.2.3.124): D-glucose 6-phosphate = 2-deoxy-L-scyllo-inosose + phosphate
   note: multi-step reaction; natural substrates, multi-step reaction
   ids: KEGG R08617; MetaCyc RXN-13116; SABIO-RK 12961; BRENDA BR50122
- 2-deoxy-scyllo-inosamine dehydrogenase (EC 1.1.1.329): 2-deoxy-scyllo-inosamine + NAD+ = 3-amino-2,3-dideoxy-scyllo-inosose + NADH + H+
   note: natural substrates
   ids: KEGG R08892; MetaCyc RXN-13118_WOP; BRENDA BR50138_WOP
- paromamine 6'-oxidase (EC 1.1.3.43): paromamine + O2 = 6'-dehydroparomamine + H2O2
   note: natural substrates
   ids: KEGG R08896; MetaCyc RXN-13165; BRENDA BR50143
- 6'''-hydroxyneomycin C oxidase (EC 1.1.3.44): 6'''-deamino-6'''-hydroxyneomycin C + O2 = 6'''-deamino-6'''-oxoneomycin C + H2O2
   note: natural substrates
   ids: KEGG R08902; MetaCyc RXN-13174; BRENDA BR50144
- 2-deoxy-scyllo-inosamine dehydrogenase (AdoMet-dependent) (EC 1.1.99.38): 2-deoxy-scyllo-inosamine + S-adenosyl-L-methionine = 3-amino-2,3-dideoxy-scyllo-inosose + 5'-deoxyadenosine + L-methionine
   note: radical SAM 2-deoxy-scyllo-inosamine dehydrogenase; natural substrates
   ids: KEGG R08893; MetaCyc RXN-13221; BRENDA BR50146
- no enzyme assigned; catechol oxidase (EC 1.10.3.1); L-tyrosine peroxygenase (EC 1.11.2.6); tyrosinase (EC 1.14.18.1) [Homo sapiens TYR; Mus musculus Tyr]: L-tyrosine + H2O2 = L-dopa + H2O
   note: natural substrates
   ids: KEGG R00031,R00731; MetaCyc RXN-21208,RXN-5861; SABIO-RK 1094,622; BRENDA BR50166,BR53064
- aureusidin synthase (EC 1.21.3.6): 2',3,4,4',6'-pentahydroxychalcone 4'-O-beta-D-glucoside + O2 = bracteatin 6-O-beta-D-glucoside + H2O
   note: natural substrates
   ids: KEGG R08009; MetaCyc RXN-8456; BRENDA BR50169
- 2,4-dihydroxy-7-methoxy-2H-1,4-benzoxazin-3(4H)-one 2-D-glucosyltransferase (EC 2.4.1.202): UDP-alpha-D-glucose + 2,4-dihydroxy-2H-1,4-benzoxazin-3(4H)-one = UDP + (2R)-4-hydroxy-3-oxo-3,4-dihydro-2H-1,4-benzoxazin-2-yl beta-D-glucopyranoside
   note: UDP-glucosyltransferase, bx8, bx9; natural substrates
   ids: KEGG R07426; MetaCyc RXN-7021; SABIO-RK 14087; BRENDA BR50178,BS354619
- 2-deoxystreptamine N-acetyl-D-glucosaminyltransferase (EC 2.4.1.283): UDP-N-acetyl-alpha-D-glucosamine + 2-deoxystreptamine = UDP + 2'-N-acetylparomamine
   note: natural substrates
   ids: KEGG R08894; MetaCyc RXN-13122; BRENDA BR50179
- UDP-GlcNAc:ribostamycin N-acetylglucosaminyltransferase (EC 2.4.1.285): UDP-N-acetyl-alpha-D-glucosamine + ribostamycin = UDP + 2'''-acetyl-6'''-hydroxyneomycin C
   note: natural substrates
   ids: KEGG R08900; MetaCyc RXN-13176; BRENDA BR50181
- chalcone 4'-O-glucosyltransferase (EC 2.4.1.286): UDP-alpha-D-glucose + naringenin chalcone = UDP + 2',4,4',6'-tetrahydroxychalcone 4'-O-beta-D-glucoside
   note: natural substrates
   ids: KEGG R08006; MetaCyc RXN-8453; BRENDA BR50182
- chalcone 4'-O-glucosyltransferase (EC 2.4.1.286): UDP-alpha-D-glucose + 2',3,4,4',6'-pentahydroxychalcone = UDP + 2',3,4,4',6'-pentahydroxychalcone 4'-O-beta-D-glucoside
   note: natural substrates
   ids: KEGG R08007; MetaCyc RXN-8455; BRENDA BR50183
- neamine transaminase (EC 2.6.1.93): neamine + 2-oxoglutarate = 6'-dehydroparomamine + L-glutamate
   note: natural substrates
   ids: KEGG R08897; MetaCyc RXN-13146; BRENDA BR50192
- neomycin C transaminase (EC 2.6.1.95): neomycin C + 2-oxoglutarate = 6'''-deamino-6'''-oxoneomycin C + L-glutamate
   note: natural substrates
   ids: KEGG R08903; MetaCyc RXN-13175; BRENDA BR50194
- 5''-phosphoribostamycin phosphatase (EC 3.1.3.88): 5''-phosphoribostamycin + H2O = ribostamycin + phosphate
   note: natural substrates
   ids: KEGG R08899; MetaCyc RXN-13204; BRENDA BR50198
- neoabietadiene synthase (EC 4.2.3.132): (+)-copalyl diphosphate = neoabietadiene + diphosphate
   note: natural substrates
   ids: KEGG R06303; MetaCyc RXN-8512; BRENDA BR50207
- gamma-L-glutamyl-butirosin B gamma-glutamyl cyclotransferase (EC 4.3.2.6): gamma-L-glutamyl-butirosin B = butirosin B + 5-oxo-L-proline
   note: natural substrates
   ids: KEGG R08910; MetaCyc RXN-13218; BRENDA BR50209
- linoleate 13S-lipoxygenase (EC 1.13.11.12) [Homo sapiens ALOX15; Mus musculus Alox15; Arabidopsis thaliana LOX2, LOX3, LOX4, LOX6]; linoleate 11-lipoxygenase (EC 1.13.11.45): alpha-linolenate + O2 = (9Z,11E,13S,15Z)-13-hydroperoxyoctadeca-9,11,15-trienoate
   note: natural substrates
   ids: KEGG R07869; MetaCyc RXN-1321; SABIO-RK 9850; BRENDA BR50226,BS186660,BS461638
- aldehyde dehydrogenase (NAD+) (EC 1.2.1.3) [Homo sapiens ALDH1A1, ALDH1B1, ALDH3A2, ALDH3B2, ALDH7A1, ALDH9A1, ALDH2; Mus musculus Aldh1a1, Aldh1a7, Aldh1b1, Aldh3a2, Aldh3b2, Aldh3b3, Aldh7a1, Aldh9a1, Aldh2; Saccharomyces cerevisiae S288C ALD2, ALD3, HFD1; Arabidopsis thaliana ALDH22A1, ALDH2B4, ALDH2B7, ALDH2C4, ALDH3F1, ALDH3H1, ALDH3I1, ALDH7B4; Bacillus subtilis subsp. subtilis str. 168 ywdH, aldX, dhaS, aldY]; retinal dehydrogenase (EC 1.2.1.36) [Homo sapiens ALDH1A1, ALDH1A2, ALDH1A3, ALDH1B1, ALDH2; Mus musculus Aldh1a1, Aldh1a2, Aldh1a3, Aldh1b1, Aldh2]; geranial dehydrogenase (EC 1.2.1.86); farnesal dehydrogenase (EC 1.2.1.94) [Homo sapiens ALDH3A2; Mus musculus Aldh3a2]: geranial + H2O + NAD+ = geranate + NADH + H+
   note: natural substrates
   ids: KEGG R08086; MetaCyc RXN-11970; SABIO-RK 9881,9889; BRENDA BR50237
- 3-dehydroquinate synthase II (EC 1.4.1.24): 2-amino-3,7-dideoxy-D-threo-hept-6-ulosonate + H2O + NAD+ = 3-dehydroquinate + NH3 + NADH + H+
   note: two-step reaction (oxidative deamination, cyclization)   possibly intermediate (3,7-dideoxy-D-threo-hept-2,6-diulosonic acid); natural substrates
   ids: KEGG R08569; MetaCyc RXN-10032; BRENDA BR50242
- 2-hydroxyethylphosphonate dioxygenase (EC 1.13.11.72): 2-hydroxyethylphosphonate + O2 = hydroxymethylphosphonate + formate
   note: natural substrates
   ids: KEGG R08864; MetaCyc RXN-10824; BRENDA BR50255
- 2'-N-acetylparomamine deacetylase (EC 3.5.1.112): 2'-N-acetylparomamine + H2O = paromamine + acetate
   note: natural substrates
   ids: KEGG R08895; MetaCyc RXN-13123; BRENDA BR50322
- 2'''-acetyl-6'''-hydroxyneomycin C deacetylase (EC 3.5.1.113): 2'''-acetyl-6'''-deamino-6'''-hydroxyneomycin C + H2O = 6'''-deamino-6'''-hydroxyneomycin C + acetate
   note: natural substrates
   ids: KEGG R08901; MetaCyc RXN-13177; BRENDA BR50323
- pelargonidin 3-O-(6-caffeoylglucoside) 5-O-(6-O-malonylglucoside) 4'''-malonyltransferase (EC 2.3.1.214); acetyl-CoA-benzylalcohol acetyltransferase (EC 2.3.1.224): malonyl-CoA + 4'''-demalonylsalvianin = CoA + salvianin
   note: natural substrates
   ids: KEGG R06800; MetaCyc RXN-8139; SABIO-RK 6375; BRENDA BR50406
- curcumin synthase (EC 2.3.1.217): feruloyl-CoA + feruloylacetyl-CoA + H2O = 2 CoA + curcumin + CO2
   note: curcuminoid synthase (CURS); natural substrates
   ids: KEGG R08810; MetaCyc RXN-11226; BRENDA BR50409
- phenylpropanoylacetyl-CoA synthase (EC 2.3.1.218): feruloyl-CoA + malonyl-CoA = feruloylacetyl-CoA + CO2 + CoA
   note: diketide-CoA synthase (DCS); natural substrates
   ids: KEGG R08806; MetaCyc RXN-11221; BRENDA BR50410
- phenylpropanoylacetyl-CoA synthase (EC 2.3.1.218): 4-coumaroyl-CoA + malonyl-CoA = (4-coumaroyl)acetyl-CoA + CO2 + CoA
   note: diketide-CoA synthase (DCS); natural substrates
   ids: KEGG R08805; MetaCyc RXN-11220; BRENDA BR50411
- demethoxycurcumin synthase (EC 2.3.1.219): 4-coumaroyl-CoA + feruloylacetyl-CoA + H2O = 2 CoA + demethoxycurcumin + CO2
   note: curcuminoid synthase (CURS); natural substrates
   ids: KEGG R08809; MetaCyc RXN-11225; BRENDA BR50412
- demethoxycurcumin synthase (EC 2.3.1.219): 4-coumaroyl-CoA + (4-coumaroyl)acetyl-CoA + H2O = 2 CoA + bisdemethoxycurcumin + CO2
   note: curcuminoid synthase (CURS); natural substrates
   ids: KEGG R08807; MetaCyc RXN-11223; BRENDA BR50413
- neamine phosphoribosyltransferase (EC 2.4.2.49): neamine + 5-phospho-alpha-D-ribose 1-diphosphate = 5''-phosphoribostamycin + diphosphate
   note: natural substrates
   ids: KEGG R08898; MetaCyc RXN-13203; BRENDA BR50426
- L-glutamine:2-deoxy-scyllo-inosose aminotransferase (EC 2.6.1.100); glutamine-scyllo-inositol transaminase (EC 2.6.1.50): L-glutamine + 2-deoxy-scyllo-inosose = 2-oxoglutaramate + 2-deoxy-scyllo-inosamine
   note: natural substrates
   ids: KEGG R08890; MetaCyc RXN-13117; BRENDA BR50432
- L-glutamine:3-amino-2,3-dideoxy-scyllo-inosose aminotransferase (EC 2.6.1.101); glutamine-scyllo-inositol transaminase (EC 2.6.1.50): L-glutamine + 3-amino-2,3-dideoxy-scyllo-inosose = 2-oxoglutaramate + 2-deoxystreptamine
   note: natural substrates
   ids: KEGG R08891; MetaCyc RXN-13119; BRENDA BR50433,BS356687
- kanosamine kinase (EC 2.7.1.179): ATP + kanosamine = ADP + kanosamine 6-phosphate
   note: kanosamine 6-kinase, RifN Asm22; natural substrates
   ids: KEGG R06588; MetaCyc RXN-9581; SABIO-RK 6163; BRENDA BR50542
- 3-amino-5-hydroxybenzoate synthase (EC 4.2.1.144): 5-amino-5-deoxy-3-dehydroshikimate = 3-amino-5-hydroxybenzoate + H2O
   note: AHBA synthase, RifK Asm24; natural substrates
   ids: KEGG R06595; MetaCyc RXN-9587; BRENDA BR50552
- tetracenomycin-F1 monooxygenase (EC 1.13.12.21): tetracenomycin F1 + O2 = tetracenomycin D3 + H2O
   note: natural substrates
   ids: KEGG R06700; MetaCyc RXN-14695; BRENDA BR50567
- 7-methylxanthine demethylase (EC 1.14.13.128); methylxanthine N1-demethylase (EC 1.14.13.178): caffeine + O2 + NADPH + H+ = theobromine + NADP+ + H2O + formaldehyde
   note: natural substrates
   ids: KEGG R07956; MetaCyc RXN-11513; BRENDA BR50577
- 7-methylxanthine demethylase (EC 1.14.13.128); methylxanthine N1-demethylase (EC 1.14.13.178): caffeine + O2 + NADH + H+ = theobromine + NAD+ + H2O + formaldehyde
   note: natural substrates
   ids: KEGG R07955; MetaCyc RXN-11513_WOP; BRENDA BR50577_WOP
- methylxanthine N1-demethylase (EC 1.14.13.178): theophylline + O2 + NADPH + H+ = 3-methylxanthine + NADP+ + H2O + formaldehyde
   note: natural substrates
   ids: KEGG R07974; MetaCyc RXN-13108; BRENDA BR50578
- 7-methylxanthine demethylase (EC 1.14.13.128); methylxanthine N1-demethylase (EC 1.14.13.178): theophylline + O2 + NADH + H+ = 3-methylxanthine + NAD+ + H2O + formaldehyde
   note: natural substrates
   ids: KEGG R07973; MetaCyc RXN-13108_WOP; BRENDA BR50578_WOP
- 7-methylxanthine demethylase (EC 1.14.13.128); methylxanthine N1-demethylase (EC 1.14.13.178): paraxanthine + O2 + NADPH + H+ = 7-methylxanthine + NADP+ + H2O + formaldehyde
   note: natural substrates
   ids: KEGG R07958; MetaCyc RXN-11517; BRENDA BR50579
- 7-methylxanthine demethylase (EC 1.14.13.128); methylxanthine N1-demethylase (EC 1.14.13.178): paraxanthine + O2 + NADH + H+ = 7-methylxanthine + NAD+ + H2O + formaldehyde
   note: natural substrates
   ids: KEGG R07957; MetaCyc RXN-11517_WOP; BRENDA BR50579_WOP
- methylxanthine N3-demethylase (EC 1.14.13.179): theobromine + O2 + NADPH + H+ = 7-methylxanthine + NADP+ + H2O + formaldehyde
   note: natural substrates
   ids: KEGG R07962; MetaCyc RXN-11516; BRENDA BR50580
- 7-methylxanthine demethylase (EC 1.14.13.128); methylxanthine N3-demethylase (EC 1.14.13.179): theobromine + O2 + NADH + H+ = 7-methylxanthine + NAD+ + H2O + formaldehyde
   note: natural substrates
   ids: KEGG R07961; MetaCyc RXN-11516_WOP; BRENDA BR50580_WOP
- methylxanthine N3-demethylase (EC 1.14.13.179): 3-methylxanthine + O2 + NADPH + H+ = xanthine + NADP+ + H2O + formaldehyde
   note: heteroxanthine demethylase; natural substrates
   ids: KEGG R07968; MetaCyc RXN-13109; BRENDA BR50581
- 7-methylxanthine demethylase (EC 1.14.13.128); methylxanthine N3-demethylase (EC 1.14.13.179): 3-methylxanthine + O2 + NADH + H+ = xanthine + NAD+ + H2O + formaldehyde
   note: natural substrates
   ids: KEGG R07967; MetaCyc RXN-13109_WOP; BRENDA BR50581_WOP
- 13-deoxydaunorubicin hydroxylase (EC 1.14.13.181): 13-deoxydaunorubicin + NADPH + H+ + O2 = 13-dihydrodaunorubicin + NADP+ + H2O
   note: natural substrates
   ids: KEGG R06688; MetaCyc RXN-14829; BRENDA BR50584
- 13-deoxydaunorubicin hydroxylase (EC 1.14.13.181): 13-dihydrodaunorubicin + NADPH + H+ + O2 = daunorubicin + NADP+ + 2 H2O
   note: natural substrates
   ids: KEGG R06689; MetaCyc RXN-14830; BRENDA BR50585
- aklavinone 12-hydroxylase (EC 1.14.13.180): aklavinone + NADPH + H+ + O2 = epsilon-rhodomycinone + NADP+ + H2O
   note: natural substrates
   ids: KEGG R06683; MetaCyc RXN-14824; BRENDA BR50586
- aklaviketone reductase (EC 1.1.1.362): aklavinone + NADP+ = aklaviketone + NADPH + H+
   note: natural substrates
   ids: KEGG R06682; MetaCyc RXN-14818; BRENDA BR50595
- aclacinomycin-N oxidase (EC 1.1.3.45): aclacinomycin N + O2 = aclacinomycin A + H2O2
   note: natural substrates
   ids: KEGG R09334; MetaCyc RXN-14689; BRENDA BR50598
- aclacinomycin-A oxidase (EC 1.3.3.14): aclacinomycin A + O2 = aclacinomycin Y + H2O2
   note: natural substrates
   ids: KEGG R09335; MetaCyc RXN-14688; BRENDA BR50611
- demethyldecarbamoylnovobiocin O-methyltransferase (EC 2.1.1.285): S-adenosyl-L-methionine + demethyldecarbamoylnovobiocin = S-adenosyl-L-homocysteine + decarbamoylnovobiocin
   note: natural substrates
   ids: KEGG R06771; MetaCyc RXN-14545; BRENDA BR50631
- carminomycin 4-O-methyltransferase (EC 2.1.1.292): S-adenosyl-L-methionine + carminomycin = S-adenosyl-L-homocysteine + daunorubicin
   note: natural substrates
   ids: KEGG R06693; MetaCyc RXN-14828; BRENDA BR50635
- aklanonic acid methyltransferase (EC 2.1.1.288): S-adenosyl-L-methionine + aklanonate = S-adenosyl-L-homocysteine + methyl aklanonate
   note: natural substrates
   ids: KEGG R06680; MetaCyc RXN-14831; BRENDA BR50636
- decarbamoylnovobiocin carbamoyltransferase (EC 2.1.3.12): carbamoyl phosphate + decarbamoylnovobiocin = phosphate + novobiocin
   note: natural substrates
   ids: KEGG R06772; MetaCyc RXN-14546; BRENDA BR50638
- L-demethylnoviosyl transferase (EC 2.4.1.302): dTDP-4-O-demethyl-beta-L-noviose + novobiocic acid = dTDP + demethyldecarbamoyl novobiocin
   note: natural substrates
   ids: KEGG R06770; MetaCyc RXN-14544; SABIO-RK 6531; BRENDA BR50651,BS421963
- 4-hydroxyphenylpyruvate 3-dimethylallyltransferase (EC 2.5.1.111): dimethylallyl diphosphate + 4-hydroxyphenylpyruvate = diphosphate + 3-dimethylallyl-4-hydroxyphenylpyruvate
   note: prenyltransferase, NovQ CloQ; natural substrates
   ids: KEGG R06757; MetaCyc RXN-14631; BRENDA BR50671
- (S)-3,5-dihydroxyphenylglycine transaminase (EC 2.6.1.103): (S)-3,5-dihydroxyphenylglycine + 2-oxoglutarate = 2-(3,5-dihydroxyphenyl)-2-oxoacetate + L-glutamate
   note: natural substrates
   ids: KEGG R06634; MetaCyc RXN-14845; BRENDA BR50675
- dTDP-4-dehydro-6-deoxy-D-glucose 3-epimerase (EC 5.1.3.27): dTDP-4-dehydro-6-deoxy-alpha-D-glucose = dTDP-4-dehydro-6-deoxy-alpha-D-gulose
   note: natural substrates
   ids: KEGG R06437; MetaCyc RXN-14707; BRENDA BR50724
- aklanonic acid methyl ester cyclase (EC 5.5.1.23): aklaviketone = methyl aklanonate
   note: natural substrates
   ids: KEGG R06681; MetaCyc RXN-14844; BRENDA BR50726
- formate-phosphoribosylaminoimidazolecarboxamide ligase (EC 6.3.4.23): ATP + formate + 5-amino-1-(5-phospho-D-ribosyl)imidazole-4-carboxamide = ADP + phosphate + 5-formamido-1-(5-phospho-D-ribosyl)imidazole-4-carboxamide
   note: purP; natural substrates
   ids: KEGG R06975; MetaCyc RXN-10066; BRENDA BR50732
- 2-oxoacid oxidoreductase (ferredoxin) (EC 1.2.7.11); 2-oxoglutarate synthase (EC 1.2.7.3): 2-oxoglutarate + CoA + 2 oxidized ferredoxin = succinyl-CoA + CO2 + 2 reduced ferredoxin + 2 H+
   note: natural substrates, generic, protein
   ids: KEGG R01197; MetaCyc 2-OXOGLUTARATE-SYNTHASE-RXN; BRENDA BR50765
- germacrene-A synthase (EC 4.2.3.23); aristolochene synthase (EC 4.2.3.9): (2E,6E)-farnesyl diphosphate = (+)-(R)-gemacrene A + diphosphate
   note: natural substrates
   ids: KEGG R07649; MetaCyc RXN-11527; SABIO-RK 15408; BRENDA BR50766,BS378383
- tocopherol cyclase (EC 5.5.1.24) [Arabidopsis thaliana VTE1]: delta-tocopherol = 2-methyl-6-phytylbenzene-1,4-diol
   note: natural substrates
   ids: KEGG R07503; MetaCyc RXN-2561; BRENDA BR50791
- adenylate dimethylallyltransferase (ADP/ATP-dependent) (EC 2.5.1.112) [Arabidopsis thaliana IPT1, IPT3, IPT4, IPT5, IPT6, IPT7, IPT8]; adenylate dimethylallyltransferase (EC 2.5.1.27) [Arabidopsis thaliana IPT1]: dimethylallyl diphosphate + ATP = diphosphate + N6-(dimethylallyl)adenosine 5'-triphosphate
   note: natural substrates
   ids: KEGG R08051; MetaCyc RXN-4303; SABIO-RK 7652; BRENDA BR50803
- dTDP-4-dehydro-6-deoxy-alpha-D-gulose 4-ketoreductase (EC 1.1.1.364): dTDP-6-deoxy-alpha-D-allose + NAD+ = dTDP-4-dehydro-6-deoxy-alpha-D-gulose + NADH + H+
   note: natural substrates
   ids: KEGG R06438; MetaCyc RXN-15048_WOP; BRENDA BR50819_WOP
- 4-hydroxymandelate oxidase (EC 1.1.3.46): (S)-4-hydroxymandelate + O2 = 2-(4-hydroxyphenyl)-2-oxoacetate + H2O2
   note: natural substrates
   ids: KEGG R06633; MetaCyc RXN-15300; BRENDA BR50849
- hexadecanal dehydrogenase (acylating) (EC 1.2.1.42); long-chain acyl-protein thioester reductase (EC 1.2.1.50); long-chain acyl-[acyl-carrier-protein] reductase (EC 1.2.1.80); alcohol-forming fatty acyl-CoA reductase (EC 1.2.1.84) [Homo sapiens FAR1, FAR2; Mus musculus Far1, Far2; Arabidopsis thaliana FAR1, FAR2, FAR3, FAR4, FAR5, FAR6, FAR8]; long-chain-fatty-acyl-CoA reductase (EC 1.2.1.B25): hexadecanal + CoA + NADP+ = hexadecanoyl-CoA + NADPH
   note: natural substrates
   ids: KEGG R02620; MetaCyc LONG-CHAIN-FATTY-ACYL-COA-REDUCTASE-RXN,RXN-14169; BRENDA BR50851
- erythronolide mycarosyltransferase (EC 2.4.1.328): dTDP-beta-L-mycarose + erythronolide B = dTDP + 3-alpha-L-mycarosylerythronolide B
   note: natural substrates
   ids: KEGG R05530; MetaCyc RXN-12933; BRENDA BR50870
- pikromycin synthase (EC 1.14.15.33): narbomycin + 2 reduced ferredoxin [iron-sulfur] cluster + 2 H+ + O2 = pikromycin + 2 oxidized ferredoxin [iron-sulfur] cluster + H2O
   note: CYP107L1; natural substrates, generic, protein
   ids: KEGG R06464; MetaCyc RXN-15099; BRENDA BR50917
- pikromycin synthase (EC 1.14.15.33): 10-deoxymethymycin + 2 reduced ferredoxin [iron-sulfur] cluster + 2 H+ + O2 = methymycin + 2 oxidized ferredoxin [iron-sulfur] cluster + H2O
   note: CYP107L1; natural substrates, generic, protein
   ids: KEGG R06463; MetaCyc RXN-15100; BRENDA BR50920
- pikromycin synthase (EC 1.14.15.33): 10-deoxymethymycin + 2 reduced ferredoxin [iron-sulfur] cluster + 2 H+ + O2 = neomethymycin + 2 oxidized ferredoxin [iron-sulfur] cluster + H2O
   note: CYP107L1; natural substrates, generic, protein
   ids: KEGG R06462; MetaCyc RXN-15101; BRENDA BR50921
- 6-deoxyerythronolide B hydroxylase (EC 1.14.15.35): 6-deoxyerythronolide B + 2 reduced ferredoxin [iron-sulfur] cluster + 2 H+ + O2 = erythronolide B + 2 oxidized ferredoxin [iron-sulfur] cluster + H2O
   note: natural substrates, generic, protein
   ids: KEGG R05270; MetaCyc RXN-12918; BRENDA BR50927
- cyclic dehypoxanthinyl futalosine synthase (EC 1.21.98.1): dehypoxanthine futalosine + S-adenosyl-L-methionine = cyclic dehypoxanthinyl futalosine + 5'-deoxyadenosine + L-methionine
   note: natural substrates
   ids: KEGG R08588; MetaCyc RXN-10620; BRENDA BR50934
- chlorophyllide a reductase (EC 1.3.7.15): 3-deacetyl-3-vinylbacteriochlorophyllide a + 2 oxidized ferredoxin [iron-sulfur] cluster + ADP + phosphate = chlorophyllide a + 2 reduced ferredoxin [iron-sulfur] cluster + ATP + H2O + 2 H+
   note: natural substrates, generic, protein
   ids: KEGG R09053; MetaCyc RXN-8792; BRENDA BR50937
- tylactone mycaminosyltransferase (EC 2.4.1.316): tylactone + dTDP-alpha-D-mycaminose = dTDP + 5-O-beta-D-mycaminosyltylactone
   note: natural substrates
   ids: KEGG R06450; MetaCyc RXN-15063; BRENDA BR50949
- O-mycaminosyltylonolide 6-deoxyallosyltransferase (EC 2.4.1.317): 5-O-beta-D-mycaminosyltylonolide + dTDP-6-deoxy-alpha-D-allose = dTDP + demethyllactenocin
   note: natural substrates
   ids: KEGG R06451; MetaCyc RXN-15059; BRENDA BR50950
- demethyllactenocin mycarosyltransferase (EC 2.4.1.318): dTDP-beta-L-mycarose + demethyllactenocin = dTDP + demethylmacrocin
   note: natural substrates
   ids: KEGG R06452; MetaCyc RXN-15058; BRENDA BR50951
- homogentisate phytyltransferase (EC 2.5.1.115) [Arabidopsis thaliana HPT1]: phytyl diphosphate + homogentisate = diphosphate + 2-methyl-6-phytylbenzene-1,4-diol + CO2
   note: natural substrates
   ids: KEGG R07500; MetaCyc RXN-2541; SABIO-RK 16163; BRENDA BR50958
- homogentisate solanesyltransferase (EC 2.5.1.117) [Arabidopsis thaliana HST]: all-trans-nonaprenyl diphosphate + homogentisate = diphosphate + 2-methyl-6-all-trans-nonaprenylbenzene-1,4-diol + CO2
   note: natural substrates
   ids: KEGG R08782; MetaCyc RXN-2761; BRENDA BR50960
- 3-hydroxypropionyl-CoA dehydratase (EC 4.2.1.116); short-chain-enoyl-CoA hydratase (EC 4.2.1.150); enoyl-CoA hydratase (EC 4.2.1.17) [Homo sapiens HADHA, ECHS1, EHHADH; Mus musculus Hadha, Echs1, Ehhadh; Escherichia coli K-12 fadB, fadJ, paaF; Arabidopsis thaliana AIM1, ECHIA, At4g16800, MFP2; Bacillus subtilis subsp. subtilis str. 168 fadB]; medium-chain acyl-CoA dehydrogenase (EC 1.3.8.7) [Homo sapiens ACAD9, ACADL, ACADM; Mus musculus Acad9, Acadl, Acadm; Escherichia coli K-12 fadE]: a short-chain (3S)-3-hydroxyacyl-CoA = a short-chain trans-2-enoyl-CoA + H2O
   note: natural substrates
   ids: KEGG R03026; MetaCyc RXN-11667,RXN-15014; SABIO-RK 2876; BRENDA BR51003
- uroporphyrinogen-III C-methyltransferase (EC 2.1.1.107) [Saccharomyces cerevisiae S288C MET1; Escherichia coli K-12 cysG; Arabidopsis thaliana UPM1; Bacillus subtilis subsp. subtilis str. 168 nasF, sumT]: 2 S-adenosyl-L-methionine + uroporphyrinogen III = 2 S-adenosyl-L-homocysteine + precorrin-2
   note: multifunctional enzyme: siroheme synthase: uroporphyrinogen III methyltransferase (R03194+R03947+R02864)   subsequently R03947   two-step reaction (R07237+R07238); natural substrates
   ids: KEGG R03194; MetaCyc RXN-13403; SABIO-RK 3023; BRENDA BR51020
- aklavinone 7-L-rhodosaminyltransferase (EC 2.4.1.326): dTDP-beta-L-rhodosamine + aklavinone = dTDP + aclacinomycin T
   note: natural substrates
   ids: KEGG R09331; MetaCyc RXN-14853; BRENDA BR51043
- aclacinomycin-T 2-deoxy-L-fucose transferase (EC 2.4.1.327): dTDP-2-deoxy-beta-L-fucose + aclacinomycin T = dTDP + aclacinomycin S
   note: natural substrates
   ids: KEGG R09332; MetaCyc RXN-14852; SABIO-RK 14528; BRENDA BR51044,BS430146
- 4-hydroxy-3-polyprenylbenzoate decarboxylase (EC 4.1.1.98) [Escherichia coli K-12 ubiD];  (EC 66026): 3-polyprenyl-4-hydroxybenzoate = 2-polyprenylphenol + CO2
   note: general reaction (see R04986); natural substrates, generic, polymer
   ids: KEGG R04985; MetaCyc RXN-15309; BRENDA BR51017,BR51054
- tetracenomycin F2 cyclase (EC 4.2.1.154): tetracenomycin F2 = tetracenomycin F1 + H2O
   note: natural substrates
   ids: KEGG R06699; MetaCyc RXN-15056; BRENDA BR51058
- tetracenomycin A2 monooxygenase-dioxygenase (EC 1.14.13.200): tetracenomycin A2 + 2 O2 + 2 NADPH + 2 H+ = tetracenomycin C + 2 NADP+ + H2O
   note: It has been shown that the 4- and 12a-OH groups of the product are derived from two separate dioxygen molecules, while the 4a-OH group is derived from a water molecule |CITS: [11009387]|. Thus water is both used as a substrate and formed from molecular oxygen during catalysis.; natural substrates
   ids: KEGG R06704; MetaCyc RXN-15434; BRENDA BR51077
- pimaradiene synthase (EC 4.2.3.147): (+)-copalyl diphosphate = pimara-8(14),15-diene + diphosphate
   note: natural substrates
   ids: KEGG R06299; MetaCyc RXN-15704; BRENDA BR51088
- heme o synthase (EC 2.5.1.141) [Homo sapiens COX10; Mus musculus Cox10; Saccharomyces cerevisiae S288C COX10; Escherichia coli K-12 cyoE; Arabidopsis thaliana COX10; Bacillus subtilis subsp. subtilis str. 168 ctaB1, ctaB2]: (2E,6E)-farnesyl diphosphate + protoheme IX + H2O = diphosphate + ferroheme o
   note: natural substrates
   ids: KEGG R07411; MetaCyc HEMEOSYN-RXN; BRENDA BR51122
- imidazole glycerol phosphate synthase (EC 4.3.1.B2); imidazole glycerol-phosphate synthase (EC 4.3.2.10) [Saccharomyces cerevisiae S288C HIS7; Escherichia coli K-12 hisH, hisF; Arabidopsis thaliana HISN4; Bacillus subtilis subsp. subtilis str. 168 hisH, hisF];  (EC 2.4.2): N1-[(5'-phosphoribulosyl)formimino]-5-aminoimidazole-4-carboxamido-1-beta-D-ribofuranosyl 5'-phosphate + L-glutamine = L-glutamate + D-erythro-1-(imidazol-4-yl)glycerol phosphate + 5-amino-1-(5-phospho-D-ribosyl)imidazole-4-carboxamide
   note: two-step reaction (see R00256+R12152); natural substrates
   ids: KEGG R04558; MetaCyc GLUTAMIDOTRANS-RXN; SABIO-RK 4234; BRENDA BR51141,BR52465